Caption: Metabolome data map of the glycolysis metabolic pathway and PPP, in HCT116 cells and in conditioned medium (medium data). Each bar represents the relative amount of a metabolite for non-treatment (black), treatment with FF/CAP18 at 10 μg/ml (deep grey) or 40 μg/ml (light grey) and control medium (white). All metabolite data are shown as the mean of triplicate samples ± standard deviation. The P-values were evaluated using Student’s t-test. The asterisks indicate the statistical significance. *P<0.05; **P<0.01; ***P<0.001.
Paper: Antimicrobial peptide FF/CAP18 induces apoptotic cell death in HCT116 colon cancer cells via changes in the metabolic profile. KENGO KURODA, et al. Int J Oncol. 2015 Apr;46(4):1516-1526. PMC4356497, F7
Pathway figure: Metabolome data map of the glycolysis metabolic pathway and PPP, in HCT116 cells and in conditioned medium (medium data)
